mirabegron
Rattus norvegicus, Comparative Toxicogenomics Database, MeSH C520025

Interactions in context:
- mirabegron inhibits the reaction [Acetic Acid results in decreased secretion of ADIPOQ protein] (PMID 37414241)
- mirabegron inhibits the reaction [Acetic Acid results in increased phosphorylation of AKT1 protein] (PMID 37414241)
- mirabegron inhibits the reaction [Acetic Acid results in increased cleavage of CASP3 protein] (PMID 37414241)
- mirabegron inhibits the reaction [Acetic Acid results in decreased activity of CAT protein] (PMID 37414241)
- mirabegron inhibits the reaction [Acetic Acid results in decreased expression of GSTM1 protein] (PMID 37414241)
- mirabegron inhibits the reaction [Acetic Acid results in increased expression of MPO protein] (PMID 37414241)
- mirabegron inhibits the reaction [Acetic Acid results in increased phosphorylation of RELA protein] (PMID 37414241)
- mirabegron inhibits the reaction [Acetic Acid results in increased expression of TLR4 protein] (PMID 37414241)

Effects on cell and tissue processes:
- mirabegron inhibits the reaction [Acetic Acid results in decreased antioxidant activity], in Colon (PMID 37414241)
- mirabegron results in increased antioxidant activity, in Colon (PMID 37414241)
- mirabegron inhibits the reaction [Acetic Acid results in decreased cell redox homeostasis], in Colon (PMID 37414241)
- mirabegron inhibits the reaction [Acetic Acid results in increased positive regulation of neutrophil extravasation], in Colon (PMID 37414241)
